Curated chemical-gene interactions, Comparative Toxicogenomics Database
Organism: Homo sapiens

Effects on cell and tissue processes:
- the compound results in decreased regulation of blood pressure, in Blood Vessels (PMID 1039254)

Compound: Vasodilator Agents (MeSH D014665)
